Causal activity model. Organism: Danio rerio.

1. activity of npas4l [PMID 36044573]
   is causally upstream of or within positive regulation of hematopoietic stem cell migration [PMID 36044573]

2. activity of npas4l [PMID 36044573]
   is causally upstream of or within positive regulation of hematopoietic stem cell differentiation [PMID 36044573]

Gene products: npas4l

Model: Hematopoietic stem cell migration and differentiation enabled by npas4l Drer